A biochemical reaction

Equation:
Acyl-[acyl-carrier protein] + 2-Acyl-sn-glycero-3-phosphoethanolamine <=> Acyl-carrier protein + Phosphatidylethanolamine

Compounds:
* Acyl-[acyl-carrier protein] (C00173, C3H4OSR2)
* Acyl-carrier protein (C00229, HSR)
* Phosphatidylethanolamine (C00350, C7H12NO8PR2)
* 2-Acyl-sn-glycero-3-phosphoethanolamine (C05973, C6H13NO7PR)

Substrate-product pairs:
* Acyl-[acyl-carrier protein] / Acyl-carrier protein (RC00039)
* Phosphatidylethanolamine / 2-Acyl-sn-glycero-3-phosphoethanolamine (RC00041)

Pathways:
* Glycerophospholipid metabolism (map00564)

This reaction is 2-acyl-sn-glycero-3-phosphoethanolamine O-acyltransferase.
KEGG reaction R04864

Enzymes:
* acyl-[acyl-carrier-protein]---phospholipid O-acyltransferase (EC 2.3.1.40)

Orthologs:
* acyl-[acyl-carrier-protein]-phospholipid O-acyltransferase / long-chain-fatty-acid--[acyl-carrier-protein] ligase (aas, K05939): E. coli aas

Cross-references:
* RHEA: 10307
